Organism: Homo sapiens

Regulation collected from pathway and interaction resources:
- 3b+RPS27A complex activates [this complex] [SIGNOR; PMID 15571818]
- 3b+UBA52 complex activates [this complex] [SIGNOR; PMID 15571818]
- 3b+UBB complex activates [this complex] [SIGNOR; PMID 15571818]
- 3b+UBC complex activates [this complex] [SIGNOR; PMID 15571818]
- 6+RPS27A complex activates [this complex] [SIGNOR; PMID 15571818]
- 6+UBA52 complex activates [this complex] [SIGNOR; PMID 15571818]
- 6+UBB complex activates [this complex] [SIGNOR; PMID 15571818]
- 6+UBC complex activates [this complex] [SIGNOR; PMID 15571818]
- BGLF4+RPS27A complex activates [this complex] [SIGNOR; PMID 15571818]
- BGLF4+UBA52 complex activates [this complex] [SIGNOR; PMID 15571818]
- BGLF4+UBB complex activates [this complex] [SIGNOR; PMID 15571818]
- BGLF4+UBC complex activates [this complex] [SIGNOR; PMID 15571818]
- BGLF5+RPS27A complex activates [this complex] [SIGNOR; PMID 15571818]
- BGLF5+UBA52 complex activates [this complex] [SIGNOR; PMID 15571818]
- BGLF5+UBB complex activates [this complex] [SIGNOR; PMID 15571818]
- BGLF5+UBC complex activates [this complex] [SIGNOR; PMID 15571818]
- BLLF1+RPS27A complex activates [this complex] [SIGNOR; PMID 15571818]
- BLLF1+UBA52 complex activates [this complex] [SIGNOR; PMID 15571818]
- BLLF1+UBB complex activates [this complex] [SIGNOR; PMID 15571818]
- BLLF1+UBC complex activates [this complex] [SIGNOR; PMID 15571818]
- BPLF1+RPS27A complex activates [this complex] [SIGNOR; PMID 15571818]
- BPLF1+UBA52 complex activates [this complex] [SIGNOR; PMID 15571818]
- BPLF1+UBB complex activates [this complex] [SIGNOR; PMID 15571818]
- BPLF1+UBC complex activates [this complex] [SIGNOR; PMID 15571818]
- BRLF1+RPS27A complex activates [this complex] [SIGNOR; PMID 15571818]
- BRLF1+UBA52 complex activates [this complex] [SIGNOR; PMID 15571818]
- BRLF1+UBB complex activates [this complex] [SIGNOR; PMID 15571818]
- BRLF1+UBC complex activates [this complex] [SIGNOR; PMID 15571818]
- BZLF1+RPS27A complex activates [this complex] [SIGNOR; PMID 15571818]
- BZLF1+UBA52 complex activates [this complex] [SIGNOR; PMID 15571818]
- BZLF1+UBB complex activates [this complex] [SIGNOR; PMID 15571818]
- BZLF1+UBC complex activates [this complex] [SIGNOR; PMID 15571818]
- BZLF2+RPS27A complex activates [this complex] [SIGNOR; PMID 15571818]
- BZLF2+UBA52 complex activates [this complex] [SIGNOR; PMID 15571818]
- BZLF2+UBB complex activates [this complex] [SIGNOR; PMID 15571818]
- BZLF2+UBC complex activates [this complex] [SIGNOR; PMID 15571818]
- COPS2+COPS3+COPS4+COPS5+COPS6+COPS7A+COPS8+GPS1 complex activates [this complex] [SIGNOR; PMID 26497135]
- COPS2+COPS3+COPS4+COPS5+COPS6+COPS7B+COPS8+GPS1 complex activates [this complex] [SIGNOR; PMID 26497135]
- EBNA1+RPS27A complex activates [this complex] [SIGNOR; PMID 15571818]
- EBNA1+UBA52 complex activates [this complex] [SIGNOR; PMID 15571818]
- EBNA1+UBB complex activates [this complex] [SIGNOR; PMID 15571818]
- EBNA1+UBC complex activates [this complex] [SIGNOR; PMID 15571818]
- LF2+RPS27A complex activates [this complex] [SIGNOR; PMID 15571818]
- LF2+UBA52 complex activates [this complex] [SIGNOR; PMID 15571818]
- LF2+UBB complex activates [this complex] [SIGNOR; PMID 15571818]
- LF2+UBC complex activates [this complex] [SIGNOR; PMID 15571818]
- N+RPS27A complex activates [this complex] [SIGNOR; PMID 15571818]
- N+UBA52 complex activates [this complex] [SIGNOR; PMID 15571818]
- N+UBB complex activates [this complex] [SIGNOR; PMID 15571818]
- N+UBC complex activates [this complex] [SIGNOR; PMID 15571818]
- PSME1 (Proteasome activator complex subunit 1) activates [this complex] [SIGNOR; PMID 35932807]
- PSME2 (Proteasome activator complex subunit 2) activates [this complex] [SIGNOR; PMID 35932807]
- PSME3 (Proteasome activator complex subunit 3) activates [this complex] [SIGNOR; PMID 35932807]
- PSMF1 (Proteasome inhibitor PI31 subunit) inhibits [this complex] [SIGNOR; PMID 23622245]
- Q7TFA0+RPS27A complex activates [this complex] [SIGNOR; PMID 15571818]
- Q7TFA0+UBA52 complex activates [this complex] [SIGNOR; PMID 15571818]
- Q7TFA0+UBB complex activates [this complex] [SIGNOR; PMID 15571818]
- Q7TFA0+UBC complex activates [this complex] [SIGNOR; PMID 15571818]
- Q80H93+RPS27A complex activates [this complex] [SIGNOR; PMID 15571818]
- Q80H93+UBA52 complex activates [this complex] [SIGNOR; PMID 15571818]
- Q80H93+UBB complex activates [this complex] [SIGNOR; PMID 15571818]
- Q80H93+UBC complex activates [this complex] [SIGNOR; PMID 15571818]
- S+RPS27A complex activates [this complex] [SIGNOR; PMID 15571818]
- S+RPS27A complex activates [this complex] [SIGNOR; PMID 15571818]
- S+UBA52 complex activates [this complex] [SIGNOR; PMID 15571818]
- S+UBA52 complex activates [this complex] [SIGNOR; PMID 15571818]
- S+UBB complex activates [this complex] [SIGNOR; PMID 15571818]
- S+UBB complex activates [this complex] [SIGNOR; PMID 15571818]
- S+UBC complex activates [this complex] [SIGNOR; PMID 15571818]
- S+UBC complex activates [this complex] [SIGNOR; PMID 15571818]
- UBE3A (Ubiquitin-protein ligase E3A) inhibits [this complex] [SIGNOR; PMID 28559284]
- gH+RPS27A complex activates [this complex] [SIGNOR; PMID 15571818]
- gH+UBA52 complex activates [this complex] [SIGNOR; PMID 15571818]
- gH+UBB complex activates [this complex] [SIGNOR; PMID 15571818]
- gH+UBC complex activates [this complex] [SIGNOR; PMID 15571818]
- gL+RPS27A complex activates [this complex] [SIGNOR; PMID 15571818]
- gL+UBA52 complex activates [this complex] [SIGNOR; PMID 15571818]
- gL+UBB complex activates [this complex] [SIGNOR; PMID 15571818]
- gL+UBC complex activates [this complex] [SIGNOR; PMID 15571818]

Intercellular roles and location: intracellular

Target: ADRM1+PSMA1+PSMA2+PSMA3+PSMA4+PSMA5+PSMA6+PSMA7+PSMB1+PSMB2+PSMB3+PSMB4+PSMB5+PSMB6+PSMB7+PSMC1+PSMC2+PSMC3+PSMC4+PSMC5+PSMC6+PSMD1+PSMD11+PSMD12+PSMD13+PSMD14+PSMD2+PSMD3+PSMD4+PSMD6+PSMD7+PSMD8+SEM1
Identifier: complex of O00231_O00232_O00487_O14818_O43242_P17980_P20618_P25786_P25787_P25788_P25789_P28066_P28070_P28072_P28074_P35998_P43686_P48556_P49720_P49721_P51665_P55036_P60896_P60900_P62191_P62195_P62333_Q13200_Q15008_Q16186_Q99436_Q99460_Q9UNM6